# 6-methylpretetramide 4-monooxygenase
EC 1.14.13.232
Class: Oxidoreductases > Acting on paired donors, with incorporation or reduction of molecular oxygen > With NADH or NADPH as one donor, and incorporation of one atom of oxygen into the other donor
Systematic name: 6-methylpretetramide,NADPH:oxygen oxidoreductase (4-hydroxylating)

## Reaction
- 6-methylpretetramide + NADPH + H+ + O2 = 4-hydroxy-6-methylpretetramide + NADP+ + H2O

## Reactions in KEGG
- 6-Methylpretetramide + 2 NADPH + 2 H+ + 2 Oxygen <=> 4-Keto-anhydrotetracycline + 2 NADP+ + 2 H2O (R09190)
- 6-Methylpretetramide + NADPH + Oxygen + H+ <=> 4-Hydroxy-6-methylpretetramide + NADP+ + H2O (R05463)

## Substrates
- 6-methylpretetramide; NADPH; H+; O2

## Products
- 4-hydroxy-6-methylpretetramide; NADP+; H2O

## Pathways
- Tetracycline biosynthesis (map00253)
- Biosynthesis of type II polyketide products (map01057)
- Metabolic pathways (map01100)
- Biosynthesis of secondary metabolites (map01110)

## Comment
- The enzyme, characterized from the bacterium Streptomyces rimosus, participates in the biosynthesis of tetracycline antibiotics. That bacterium possesses two enzymes that can catalyse the reaction - OxyE is the main isozyme, while OxyL has a lower activity. OxyL is bifunctional, and its main function is EC 1.14.13.233, 4-hydroxy-6-methylpretetramide 12a-monooxygenase. Contains FAD.

## Orthologs
- 6-methylpretetramide 4-monooxygenase / 4-hydroxy-6-methylpretetramide 12a-monooxygenase (oxyL, K14252)
- 6-methylpretetramide 4-monooxygenase (oxyE, K14253)

## History
- EC 1.14.13.232 created 2016

## References
- Zhang W et al. Identifying the minimal enzymes required for anhydrotetracycline biosynthesis. J Am Chem Soc 130:6068-9 (2008) PMID:18422316
- Wang P et al. Identification of OxyE as an ancillary oxygenase during tetracycline biosynthesis. Chembiochem 10:1544-50 (2009) PMID:19472250
